Organism: Bos taurus
Type: enzyme
General function: Involved in G-protein coupled receptor protein signalin
Specific function: Receptor for prostaglandin D2 (PGD2). The activity of this receptor is mainly mediated by G(s) proteins that stimulate adenylate cyclase, resulting in an elevation of intracellular cAMP. A mobilization of calcium is also observed, but without formation of inositol 1,4,5-trisphosphate (By similarity).

Associated metabolites:
Adenosine monophosphate; Cyclic AMP; Prostaglandin D2; Inositol 1,4,5-trisphosphate

Pathways:
Intracellular Signalling Through PGD2 receptor and Prostaglandin D2 (SMP0107997)

Protein: Prostaglandin D2 receptor (gene PTGDR, UniProt A5D7K8, BMDBP01335)